Ortholog: uncharacterized protein
KEGG ortholog K09803

Functional classification
KEGG Orthology (KO) > Not Included in Pathway or Brite > Poorly characterized > Function unknown

Genes in model organisms
Synechocystis sp. PCC 6803: sll1965

Cross-references
COG: COG2929
